Kinetic measurements of one enzymatic reaction
Pseudomonas aeruginosa: With incorporation of two atoms of oxygen (EC 1.13.11), PA2602 (Q9I0N5). Source: The cysteine dioxygenase homologue from Pseudomonas aeruginosa is a 3-mercaptopropionate dioxygenase (PMID 26272617).
  - forward direction; rate law Michaelis-Menten; recombinant; pH 7.5, 37 °C; kcat 0.021 ± 0.003 s^-1, Km(Cysteine) 0.008 ± 0.003 M, concentration(unknown compound) 5e-06 to 1.3e-05 M, kcat/Km(Cysteine) 3 ± 2 M^-1 s^-1, concentration(Cysteine) 0 to 0.021 M

Reaction: O2 + Cysteine <-> Cysteine sulfinic acid (SABIO-RK)